Type: complex
Organism: Homo sapiens

Curated causal relations that act on it:
SNUPN (Snurportin-1) up-regulates the quantity of [this complex] by relocalization.
  Evidence (PMID 9670026; Homo sapiens, HeLa cell): Here, we describe the isolation and cDNA cloning of a 45 kDa protein, termed snurportin1, which interacts specifically with m3G-cap but not m7G-cap structures. Snurportin1 enhances the m3G-capdependent nuclear import of U snRNPs in both Xenopus laevis oocytes and digitonin-permeabilized HeLa cells, demonstrating that it functions as an snRNP-specific nuclear import receptor.

DDX23 (Probable ATP-dependent RNA helicase DDX23) is a component of [this complex].
  Evidence (PMID 30765414; Homo sapiens): The major spliceosomal building blocks are the U1, U2, U4/U6, and U5 small nuclear ribonucleoproteins (snRNPs). Each consists of a small nuclear RNA (snRNA) (or two, in the case of U4/U6), seven Sm proteins that form a ring (or seven Lsm proteins in the case of U6), and a variable number of snRNP-specific proteins (Fig. 1F) (Will and Lührmann 2011). Under splicing conditions, the U4/U6 and U5 snRNPs form a 25S U4/U6.U5 tri-snRNP, in which the U4 and U6 snRNAs are base-paired, forming a three-way junction.

EFTUD2 (116 kDa U5 small nuclear ribonucleoprotein component) is a component of [this complex].
  Evidence (PMID 30765414; Homo sapiens): The major spliceosomal building blocks are the U1, U2, U4/U6, and U5 small nuclear ribonucleoproteins (snRNPs). Each consists of a small nuclear RNA (snRNA) (or two, in the case of U4/U6), seven Sm proteins that form a ring (or seven Lsm proteins in the case of U6), and a variable number of snRNP-specific proteins (Fig. 1F) (Will and Lührmann 2011). Under splicing conditions, the U4/U6 and U5 snRNPs form a 25S U4/U6.U5 tri-snRNP, in which the U4 and U6 snRNAs are base-paired, forming a three-way junction.

LSM2 (U6 snRNA-associated Sm-like protein LSm2) is a component of [this complex].
  Evidence (PMID 30765414; Homo sapiens): The major spliceosomal building blocks are the U1, U2, U4/U6, and U5 small nuclear ribonucleoproteins (snRNPs). Each consists of a small nuclear RNA (snRNA) (or two, in the case of U4/U6), seven Sm proteins that form a ring (or seven Lsm proteins in the case of U6), and a variable number of snRNP-specific proteins (Fig. 1F) (Will and Lührmann 2011). Under splicing conditions, the U4/U6 and U5 snRNPs form a 25S U4/U6.U5 tri-snRNP, in which the U4 and U6 snRNAs are base-paired, forming a three-way junction.

LSM3 (U6 snRNA-associated Sm-like protein LSm3) is a component of [this complex].
  Evidence (PMID 30765414; Homo sapiens): The major spliceosomal building blocks are the U1, U2, U4/U6, and U5 small nuclear ribonucleoproteins (snRNPs). Each consists of a small nuclear RNA (snRNA) (or two, in the case of U4/U6), seven Sm proteins that form a ring (or seven Lsm proteins in the case of U6), and a variable number of snRNP-specific proteins (Fig. 1F) (Will and Lührmann 2011). Under splicing conditions, the U4/U6 and U5 snRNPs form a 25S U4/U6.U5 tri-snRNP, in which the U4 and U6 snRNAs are base-paired, forming a three-way junction.

LSM4 (U6 snRNA-associated Sm-like protein LSm4) is a component of [this complex].
  Evidence (PMID 30765414; Homo sapiens): The major spliceosomal building blocks are the U1, U2, U4/U6, and U5 small nuclear ribonucleoproteins (snRNPs). Each consists of a small nuclear RNA (snRNA) (or two, in the case of U4/U6), seven Sm proteins that form a ring (or seven Lsm proteins in the case of U6), and a variable number of snRNP-specific proteins (Fig. 1F) (Will and Lührmann 2011). Under splicing conditions, the U4/U6 and U5 snRNPs form a 25S U4/U6.U5 tri-snRNP, in which the U4 and U6 snRNAs are base-paired, forming a three-way junction.

LSM5 (U6 snRNA-associated Sm-like protein LSm5) is a component of [this complex].
  Evidence (PMID 30765414; Homo sapiens): The major spliceosomal building blocks are the U1, U2, U4/U6, and U5 small nuclear ribonucleoproteins (snRNPs). Each consists of a small nuclear RNA (snRNA) (or two, in the case of U4/U6), seven Sm proteins that form a ring (or seven Lsm proteins in the case of U6), and a variable number of snRNP-specific proteins (Fig. 1F) (Will and Lührmann 2011). Under splicing conditions, the U4/U6 and U5 snRNPs form a 25S U4/U6.U5 tri-snRNP, in which the U4 and U6 snRNAs are base-paired, forming a three-way junction.

LSM6 (U6 snRNA-associated Sm-like protein LSm6) is a component of [this complex].
  Evidence (PMID 30765414; Homo sapiens): The major spliceosomal building blocks are the U1, U2, U4/U6, and U5 small nuclear ribonucleoproteins (snRNPs). Each consists of a small nuclear RNA (snRNA) (or two, in the case of U4/U6), seven Sm proteins that form a ring (or seven Lsm proteins in the case of U6), and a variable number of snRNP-specific proteins (Fig. 1F) (Will and Lührmann 2011). Under splicing conditions, the U4/U6 and U5 snRNPs form a 25S U4/U6.U5 tri-snRNP, in which the U4 and U6 snRNAs are base-paired, forming a three-way junction.

LSM7 (U6 snRNA-associated Sm-like protein LSm7) is a component of [this complex].
  Evidence (PMID 30765414; Homo sapiens): The major spliceosomal building blocks are the U1, U2, U4/U6, and U5 small nuclear ribonucleoproteins (snRNPs). Each consists of a small nuclear RNA (snRNA) (or two, in the case of U4/U6), seven Sm proteins that form a ring (or seven Lsm proteins in the case of U6), and a variable number of snRNP-specific proteins (Fig. 1F) (Will and Lührmann 2011). Under splicing conditions, the U4/U6 and U5 snRNPs form a 25S U4/U6.U5 tri-snRNP, in which the U4 and U6 snRNAs are base-paired, forming a three-way junction.

LSM8 (U6 snRNA-associated Sm-like protein LSm8) is a component of [this complex].
  Evidence (PMID 30765414; Homo sapiens): The major spliceosomal building blocks are the U1, U2, U4/U6, and U5 small nuclear ribonucleoproteins (snRNPs). Each consists of a small nuclear RNA (snRNA) (or two, in the case of U4/U6), seven Sm proteins that form a ring (or seven Lsm proteins in the case of U6), and a variable number of snRNP-specific proteins (Fig. 1F) (Will and Lührmann 2011). Under splicing conditions, the U4/U6 and U5 snRNPs form a 25S U4/U6.U5 tri-snRNP, in which the U4 and U6 snRNAs are base-paired, forming a three-way junction.

PRPF3 (U4/U6 small nuclear ribonucleoprotein Prp3) is a component of [this complex].
  Evidence (PMID 30765414; Homo sapiens): The major spliceosomal building blocks are the U1, U2, U4/U6, and U5 small nuclear ribonucleoproteins (snRNPs). Each consists of a small nuclear RNA (snRNA) (or two, in the case of U4/U6), seven Sm proteins that form a ring (or seven Lsm proteins in the case of U6), and a variable number of snRNP-specific proteins (Fig. 1F) (Will and Lührmann 2011). Under splicing conditions, the U4/U6 and U5 snRNPs form a 25S U4/U6.U5 tri-snRNP, in which the U4 and U6 snRNAs are base-paired, forming a three-way junction.

PRPF31 (U4/U6 small nuclear ribonucleoprotein Prp31) is a component of [this complex].
  Evidence (PMID 30765414; Homo sapiens): The major spliceosomal building blocks are the U1, U2, U4/U6, and U5 small nuclear ribonucleoproteins (snRNPs). Each consists of a small nuclear RNA (snRNA) (or two, in the case of U4/U6), seven Sm proteins that form a ring (or seven Lsm proteins in the case of U6), and a variable number of snRNP-specific proteins (Fig. 1F) (Will and Lührmann 2011). Under splicing conditions, the U4/U6 and U5 snRNPs form a 25S U4/U6.U5 tri-snRNP, in which the U4 and U6 snRNAs are base-paired, forming a three-way junction.

PRPF4 (U4/U6 small nuclear ribonucleoprotein Prp4) is a component of [this complex].
  Evidence (PMID 30765414; Homo sapiens): The major spliceosomal building blocks are the U1, U2, U4/U6, and U5 small nuclear ribonucleoproteins (snRNPs). Each consists of a small nuclear RNA (snRNA) (or two, in the case of U4/U6), seven Sm proteins that form a ring (or seven Lsm proteins in the case of U6), and a variable number of snRNP-specific proteins (Fig. 1F) (Will and Lührmann 2011). Under splicing conditions, the U4/U6 and U5 snRNPs form a 25S U4/U6.U5 tri-snRNP, in which the U4 and U6 snRNAs are base-paired, forming a three-way junction.

PRPF6 (Pre-mRNA-processing factor 6) is a component of [this complex].
  Evidence (PMID 30765414; Homo sapiens): The major spliceosomal building blocks are the U1, U2, U4/U6, and U5 small nuclear ribonucleoproteins (snRNPs). Each consists of a small nuclear RNA (snRNA) (or two, in the case of U4/U6), seven Sm proteins that form a ring (or seven Lsm proteins in the case of U6), and a variable number of snRNP-specific proteins (Fig. 1F) (Will and Lührmann 2011). Under splicing conditions, the U4/U6 and U5 snRNPs form a 25S U4/U6.U5 tri-snRNP, in which the U4 and U6 snRNAs are base-paired, forming a three-way junction.

PRPF8 (Pre-mRNA-processing-splicing factor 8) is a component of [this complex].
  Evidence (PMID 30765414; Homo sapiens): The major spliceosomal building blocks are the U1, U2, U4/U6, and U5 small nuclear ribonucleoproteins (snRNPs). Each consists of a small nuclear RNA (snRNA) (or two, in the case of U4/U6), seven Sm proteins that form a ring (or seven Lsm proteins in the case of U6), and a variable number of snRNP-specific proteins (Fig. 1F) (Will and Lührmann 2011). Under splicing conditions, the U4/U6 and U5 snRNPs form a 25S U4/U6.U5 tri-snRNP, in which the U4 and U6 snRNAs are base-paired, forming a three-way junction.

RBM42 (RNA-binding protein 42) is a component of [this complex].
  Evidence (PMID 30765414; Homo sapiens): The major spliceosomal building blocks are the U1, U2, U4/U6, and U5 small nuclear ribonucleoproteins (snRNPs). Each consists of a small nuclear RNA (snRNA) (or two, in the case of U4/U6), seven Sm proteins that form a ring (or seven Lsm proteins in the case of U6), and a variable number of snRNP-specific proteins (Fig. 1F) (Will and Lührmann 2011). Under splicing conditions, the U4/U6 and U5 snRNPs form a 25S U4/U6.U5 tri-snRNP, in which the U4 and U6 snRNAs are base-paired, forming a three-way junction.

SART1 (U4/U6.U5 tri-snRNP-associated protein 1) is a component of [this complex].
  Evidence (PMID 30765414; Homo sapiens): The major spliceosomal building blocks are the U1, U2, U4/U6, and U5 small nuclear ribonucleoproteins (snRNPs). Each consists of a small nuclear RNA (snRNA) (or two, in the case of U4/U6), seven Sm proteins that form a ring (or seven Lsm proteins in the case of U6), and a variable number of snRNP-specific proteins (Fig. 1F) (Will and Lührmann 2011). Under splicing conditions, the U4/U6 and U5 snRNPs form a 25S U4/U6.U5 tri-snRNP, in which the U4 and U6 snRNAs are base-paired, forming a three-way junction.

SNRNP200 (U5 small nuclear ribonucleoprotein 200 kDa helicase) is a component of [this complex].
  Evidence (PMID 30765414; Homo sapiens): The major spliceosomal building blocks are the U1, U2, U4/U6, and U5 small nuclear ribonucleoproteins (snRNPs). Each consists of a small nuclear RNA (snRNA) (or two, in the case of U4/U6), seven Sm proteins that form a ring (or seven Lsm proteins in the case of U6), and a variable number of snRNP-specific proteins (Fig. 1F) (Will and Lührmann 2011). Under splicing conditions, the U4/U6 and U5 snRNPs form a 25S U4/U6.U5 tri-snRNP, in which the U4 and U6 snRNAs are base-paired, forming a three-way junction.

SNRNP27 (U4/U6.U5 small nuclear ribonucleoprotein 27 kDa protein) is a component of [this complex].
  Evidence (PMID 30765414; Homo sapiens): The major spliceosomal building blocks are the U1, U2, U4/U6, and U5 small nuclear ribonucleoproteins (snRNPs). Each consists of a small nuclear RNA (snRNA) (or two, in the case of U4/U6), seven Sm proteins that form a ring (or seven Lsm proteins in the case of U6), and a variable number of snRNP-specific proteins (Fig. 1F) (Will and Lührmann 2011). Under splicing conditions, the U4/U6 and U5 snRNPs form a 25S U4/U6.U5 tri-snRNP, in which the U4 and U6 snRNAs are base-paired, forming a three-way junction.

SNRNP40 (U5 small nuclear ribonucleoprotein 40 kDa protein) is a component of [this complex].
  Evidence (PMID 30765414; Homo sapiens): The major spliceosomal building blocks are the U1, U2, U4/U6, and U5 small nuclear ribonucleoproteins (snRNPs). Each consists of a small nuclear RNA (snRNA) (or two, in the case of U4/U6), seven Sm proteins that form a ring (or seven Lsm proteins in the case of U6), and a variable number of snRNP-specific proteins (Fig. 1F) (Will and Lührmann 2011). Under splicing conditions, the U4/U6 and U5 snRNPs form a 25S U4/U6.U5 tri-snRNP, in which the U4 and U6 snRNAs are base-paired, forming a three-way junction.

SNRPA (U1 small nuclear ribonucleoprotein A) is a component of [this complex].
  Evidence (PMID 30765414; Homo sapiens): The major spliceosomal building blocks are the U1, U2, U4/U6, and U5 small nuclear ribonucleoproteins (snRNPs). Each consists of a small nuclear RNA (snRNA) (or two, in the case of U4/U6), seven Sm proteins that form a ring (or seven Lsm proteins in the case of U6), and a variable number of snRNP-specific proteins (Fig. 1F) (Will and Lührmann 2011). Under splicing conditions, the U4/U6 and U5 snRNPs form a 25S U4/U6.U5 tri-snRNP, in which the U4 and U6 snRNAs are base-paired, forming a three-way junction.

SNRPB (Small nuclear ribonucleoprotein-associated proteins B and B') is a component of [this complex].
  Evidence (PMID 30765414; Homo sapiens): The major spliceosomal building blocks are the U1, U2, U4/U6, and U5 small nuclear ribonucleoproteins (snRNPs). Each consists of a small nuclear RNA (snRNA) (or two, in the case of U4/U6), seven Sm proteins that form a ring (or seven Lsm proteins in the case of U6), and a variable number of snRNP-specific proteins (Fig. 1F) (Will and Lührmann 2011). Under splicing conditions, the U4/U6 and U5 snRNPs form a 25S U4/U6.U5 tri-snRNP, in which the U4 and U6 snRNAs are base-paired, forming a three-way junction.

SNRPD1 (Small nuclear ribonucleoprotein Sm D1) is a component of [this complex].
  Evidence (PMID 30765414; Homo sapiens): The major spliceosomal building blocks are the U1, U2, U4/U6, and U5 small nuclear ribonucleoproteins (snRNPs). Each consists of a small nuclear RNA (snRNA) (or two, in the case of U4/U6), seven Sm proteins that form a ring (or seven Lsm proteins in the case of U6), and a variable number of snRNP-specific proteins (Fig. 1F) (Will and Lührmann 2011). Under splicing conditions, the U4/U6 and U5 snRNPs form a 25S U4/U6.U5 tri-snRNP, in which the U4 and U6 snRNAs are base-paired, forming a three-way junction.

SNRPD2 (Small nuclear ribonucleoprotein Sm D2) is a component of [this complex].
  Evidence (PMID 30765414; Homo sapiens): The major spliceosomal building blocks are the U1, U2, U4/U6, and U5 small nuclear ribonucleoproteins (snRNPs). Each consists of a small nuclear RNA (snRNA) (or two, in the case of U4/U6), seven Sm proteins that form a ring (or seven Lsm proteins in the case of U6), and a variable number of snRNP-specific proteins (Fig. 1F) (Will and Lührmann 2011). Under splicing conditions, the U4/U6 and U5 snRNPs form a 25S U4/U6.U5 tri-snRNP, in which the U4 and U6 snRNAs are base-paired, forming a three-way junction.

SNRPD3 (Small nuclear ribonucleoprotein Sm D3) is a component of [this complex].
  Evidence (PMID 30765414; Homo sapiens): The major spliceosomal building blocks are the U1, U2, U4/U6, and U5 small nuclear ribonucleoproteins (snRNPs). Each consists of a small nuclear RNA (snRNA) (or two, in the case of U4/U6), seven Sm proteins that form a ring (or seven Lsm proteins in the case of U6), and a variable number of snRNP-specific proteins (Fig. 1F) (Will and Lührmann 2011). Under splicing conditions, the U4/U6 and U5 snRNPs form a 25S U4/U6.U5 tri-snRNP, in which the U4 and U6 snRNAs are base-paired, forming a three-way junction.

SNRPE (Small nuclear ribonucleoprotein E) is a component of [this complex].
  Evidence (PMID 30765414; Homo sapiens): The major spliceosomal building blocks are the U1, U2, U4/U6, and U5 small nuclear ribonucleoproteins (snRNPs). Each consists of a small nuclear RNA (snRNA) (or two, in the case of U4/U6), seven Sm proteins that form a ring (or seven Lsm proteins in the case of U6), and a variable number of snRNP-specific proteins (Fig. 1F) (Will and Lührmann 2011). Under splicing conditions, the U4/U6 and U5 snRNPs form a 25S U4/U6.U5 tri-snRNP, in which the U4 and U6 snRNAs are base-paired, forming a three-way junction.

SNRPF (Small nuclear ribonucleoprotein F) is a component of [this complex].
  Evidence (PMID 30765414; Homo sapiens): The major spliceosomal building blocks are the U1, U2, U4/U6, and U5 small nuclear ribonucleoproteins (snRNPs). Each consists of a small nuclear RNA (snRNA) (or two, in the case of U4/U6), seven Sm proteins that form a ring (or seven Lsm proteins in the case of U6), and a variable number of snRNP-specific proteins (Fig. 1F) (Will and Lührmann 2011). Under splicing conditions, the U4/U6 and U5 snRNPs form a 25S U4/U6.U5 tri-snRNP, in which the U4 and U6 snRNAs are base-paired, forming a three-way junction.

SNRPG (Small nuclear ribonucleoprotein G) is a component of [this complex].
  Evidence (PMID 30765414; Homo sapiens): The major spliceosomal building blocks are the U1, U2, U4/U6, and U5 small nuclear ribonucleoproteins (snRNPs). Each consists of a small nuclear RNA (snRNA) (or two, in the case of U4/U6), seven Sm proteins that form a ring (or seven Lsm proteins in the case of U6), and a variable number of snRNP-specific proteins (Fig. 1F) (Will and Lührmann 2011). Under splicing conditions, the U4/U6 and U5 snRNPs form a 25S U4/U6.U5 tri-snRNP, in which the U4 and U6 snRNAs are base-paired, forming a three-way junction.

SNU13 (NHP2-like protein 1) is a component of [this complex].
  Evidence (PMID 30765414; Homo sapiens): The major spliceosomal building blocks are the U1, U2, U4/U6, and U5 small nuclear ribonucleoproteins (snRNPs). Each consists of a small nuclear RNA (snRNA) (or two, in the case of U4/U6), seven Sm proteins that form a ring (or seven Lsm proteins in the case of U6), and a variable number of snRNP-specific proteins (Fig. 1F) (Will and Lührmann 2011). Under splicing conditions, the U4/U6 and U5 snRNPs form a 25S U4/U6.U5 tri-snRNP, in which the U4 and U6 snRNAs are base-paired, forming a three-way junction.

TXNL4A (Thioredoxin-like protein 4A) is a component of [this complex].
  Evidence (PMID 30765414; Homo sapiens): The major spliceosomal building blocks are the U1, U2, U4/U6, and U5 small nuclear ribonucleoproteins (snRNPs). Each consists of a small nuclear RNA (snRNA) (or two, in the case of U4/U6), seven Sm proteins that form a ring (or seven Lsm proteins in the case of U6), and a variable number of snRNP-specific proteins (Fig. 1F) (Will and Lührmann 2011). Under splicing conditions, the U4/U6 and U5 snRNPs form a 25S U4/U6.U5 tri-snRNP, in which the U4 and U6 snRNAs are base-paired, forming a three-way junction.

USP39 (Ubiquitin carboxyl-terminal hydrolase 39) is a component of [this complex].
  Evidence (PMID 30765414; Homo sapiens): The major spliceosomal building blocks are the U1, U2, U4/U6, and U5 small nuclear ribonucleoproteins (snRNPs). Each consists of a small nuclear RNA (snRNA) (or two, in the case of U4/U6), seven Sm proteins that form a ring (or seven Lsm proteins in the case of U6), and a variable number of snRNP-specific proteins (Fig. 1F) (Will and Lührmann 2011). Under splicing conditions, the U4/U6 and U5 snRNPs form a 25S U4/U6.U5 tri-snRNP, in which the U4 and U6 snRNAs are base-paired, forming a three-way junction.

Regulated entity: U4/U6.U5 snRNP complex
Identifier: SIGNOR-C478
Members: SNRNP27, LSM3, PRPF6, PRPF8, LSM8, DDX23, SNRPE, PRPF4, SNU13, PRPF3, SNRPA, LSM6, SNRPF, LSM7, LSM5, SNRPB, RBM42, USP39, SNRPD1, LSM2, EFTUD2, SART1, SNRPD2, SNRNP200, SNRPD3, SNRPG, LSM4, PRPF31, SNRNP40, TXNL4A